Participants:
- deoxycholate: CHEBI:23614; formula C24H39O4, charge -1; SMILES C[C@H](CCC(=O)[O-])[C@H]1CC[C@H]2[C@@H]3CC[C@@H]4C[C@H](O)CC[C@]4(C)[C@H]3C[C@H](O)[C@]12C
- NAD(+) [NAD(1−)]: CHEBI:57540; formula C21H26N7O14P2, charge -1; SMILES NC(=O)c1ccc[n+]([C@@H]2O[C@H](COP(=O)([O-])OP(=O)([O-])OC[C@H]3O[C@@H](n4cnc5c(N)ncnc54)[C@H](O)[C@@H]3O)[C@@H](O)[C@H]2O)c1
- 12alpha-hydroxy-3-oxo-5beta-cholan-24-oate [12α-hydroxy-3-oxo-5β-cholan-24-oate]: CHEBI:87734; formula C24H37O4, charge -1; SMILES C[C@H](CCC(=O)[O-])[C@H]1CC[C@H]2[C@@H]3CC[C@@H]4CC(=O)CC[C@]4(C)[C@H]3C[C@H](O)[C@]12C
- NADH [NADH(2−)]: CHEBI:57945; formula C21H27N7O14P2, charge -2; SMILES NC(=O)C1=CN([C@@H]2O[C@H](COP(=O)([O-])OP(=O)([O-])OC[C@H]3O[C@@H](n4cnc5c(N)ncnc54)[C@H](O)[C@@H]3O)[C@@H](O)[C@H]2O)C=CC1
- H(+) [hydron]: CHEBI:15378; formula H, charge 1; SMILES [H+]
Reaction SMILES (left to right): [H][C@]12CC[C@]3([H])[C@]([H])(C[C@H](O)[C@@]4(C)[C@@]3([H])CC[C@]4([H])[C@H](C)CCC(=O)[O-])[C@@]1(C)CC[C@@H](O)C2.NC(=O)C1=CC=C[N+]([C@@H]2O[C@H](COP(=O)([O-])OP(=O)([O-])OC[C@H]3O[C@@H](N4C=NC5=C4N=CN=C5N)[C@H](O)[C@@H]3O)[C@@H](O)[C@H]2O)=C1>>[H][C@]12CC[C@]3([H])[C@]([H])(C[C@H](O)[C@@]4(C)[C@@]3([H])CC[C@]4([H])[C@H](C)CCC(=O)[O-])[C@@]1(C)CCC(=O)C2.NC(=O)C1=CN([C@@H]2O[C@H](COP(=O)([O-])OP(=O)([O-])OC[C@H]3O[C@@H](N4C=NC5=C4N=CN=C5N)[C@H](O)[C@@H]3O)[C@@H](O)[C@H]2O)C=CC1.[H+]
Status: approved, chemically balanced.

Enzymes curated in Swiss-Prot (2 proteins, 2 organisms):
- Eggerthella lenta (strain ATCC 25559 / DSM 2243 / CCUG 17323 / JCM 9979 / KCTC 3265 / NCTC 11813 / VPI 0255 / 1899 B) (Eubacterium lentum): Elen_0690, 3alpha-hydroxysteroid dehydrogenase (C8WMP0; physiological direction left-to-right; experimental; PMID:26192599)
- Mediterraneibacter gnavus (strain ATCC 29149 / DSM 114966 / JCM 6515 / VPI C7-9) (Ruminococcus gnavus): baiA, 3alpha-hydroxysteroid dehydrogenase (A7B3K3; physiological direction left-to-right; experimental; PMID:26192599)

Literature: PMID:32555455, PMID:26192599

These participants make up RHEA:47484: deoxycholate + NAD(+) = 12alpha-hydroxy-3-oxo-5beta-cholan-24-oate + NADH + H(+)
Cross-references: MetaCyc RXN-17396
